Reaction: 3-dehydro-4alpha-methylzymosterol + CO2 + NADPH = NADP(+) + 4beta-methylzymosterol-4alpha-carboxylate
Mass and charge balanced.

The same reaction in each source database:
- BiGG: CO2 CO2 + Nicotinamide adenine dinucleotide phosphate - reduced + 4 Methylzymosterol intermediate 2 C28H44O = Nicotinamide adenine dinucleotide phosphate + 4 Methylzymosterol intermediate 1 C29H46O3
- BiGG: H+ + Nicotinamide adenine dinucleotide phosphate - reduced + 4 Methylzymosterol intermediate 2 C28H44O + CO2 CO2 = Nicotinamide adenine dinucleotide phosphate + 4 Methylzymosterol intermediate 1 C29H46O3
- BiGG: CO2 CO2 + H+ + Nicotinamide adenine dinucleotide phosphate - reduced + 4 Methylzymosterol intermediate 2 C28H44O = Nicotinamide adenine dinucleotide phosphate + 4 Methylzymosterol intermediate 1 C29H46O3
- KEGG: 4alpha-Methylzymosterol-4-carboxylate + NADP+ <=> 3-Keto-4-methylzymosterol + NADPH + H+ + CO2
- Rhea: 4beta-methylzymosterol-4alpha-carboxylate + NADP(+) = 3-dehydro-4-methylzymosterol + CO2 + NADPH
- ModelSEED: NADP + 4alpha-Methylzymosterol-4-carboxylate = NADPH + CO2 + 3-Keto-4-methylzymosterol
- VMH: Nicotinamide adenine dinucleotide phosphate + 4-Methylzymosterol intermediate 1 => h + Nicotinamide adenine dinucleotide phosphate - reduced + Carbon dioxide + 4-Methylzymosterol intermediate 2

Names: 4alpha-methylzymosterol-4-carboxylate 3-dehydrogenase (decarboxylating); C-3 sterol dehydrogenase (4-methylzymosterol); 3Beta-Hydroxysteroid-4Alpha-Carboxylate 3-Dehydrogenase (Decarboxylating); R07494; RXN66-313.r.metaexp.NADP_NADPH; 3beta-hydroxysteroid-4alpha-carboxylate 3-dehydrogenase (decarboxylating)
EC numbers: 1.1.1.170 (3beta-hydroxysteroid-4alpha-carboxylate 3-dehydrogenase (decarboxylating))
Source identifiers: BiGG 4MZYMCODH, BiGG C3STDH1Pr, BiGG HMR_1495, KEGG R07494, Rhea 33447, ModelSEED rxn07325, ModelSEED rxn37520, VMH C3STDH1Pr, VMH HMR_1495
MetaNetX MNXR95038
